Dedicator of cytokinesis protein 2 (gene DOCK2, UniProt Q92608, HMDBP08353, locus 5q35.1)

Organism: Homo sapiens
Location: Cytoplasm; Endomembrane system; Peripheral membrane protein; cytoskeleton
General function: Involved in iron ion binding
Specific function: Involved in cytoskeletal rearrangements required for lymphocyte migration in response of chemokines. Activates RAC1 and RAC2 small GTPases, probably by functioning as a guanine nucleotide exchange factor (GEF), which exchanges bound GDP for free GTP. May also participate in IL2 transcriptional activation via the activation of RAC2
Domains: SH3_2 (PF07653), Ded_cyto (PF06920)

Associated metabolites
Guanosine triphosphate; Guanosine diphosphate; Guanosine monophosphate

Gene Ontology
Function: heme binding; gtpase binding; enzyme binding; guanyl-nucleotide exchange factor activity; gtpase regulator activity; nucleoside-triphosphatase regulator activity; gtp binding; guanyl ribonucleotide binding; guanyl nucleotide binding; enzyme regulator activity; ion binding; iron ion binding; electron carrier activity; purine nucleotide binding; protein binding; transition metal ion binding; nucleotide binding; binding; metal ion binding; cation binding

References
PMID 15489334, PMID 15592455, PMID 19608861, PMID 19690332, PMID 19369195, PMID 9039502, PMID 19367720, PMID 10559471, PMID 12432077, PMID 12393632, PMID 12176041